Ethanol catabolic process 1 (Mouse)
Organism: Mus musculus
Type: Gene Ontology causal activity model

Activities:
1. alcohol dehydrogenase (NAD+) activity, enabled by Adh1 [direct assay: PMID 518534]
   ethanol + NAD(1-) => acetaldehyde + hydron + NADH(2-) + acetaldehyde
   occurs in: cytosol [PMID 2474823]
   part of: ethanol catabolic process [PMID 518534]

2. aldehyde dehydrogenase (NAD+) activity, enabled by Aldh1b1 [mutant phenotype: PMID 26086111, PMID 28026023]
   acetaldehyde + water + NAD(1-) => acetate + hydron + NADH(2-)
   occurs in: mitochondrial matrix [PMID 26086111]
   part of: ethanol catabolic process [PMID 26086111, PMID 28026023]

3. aldehyde dehydrogenase (NAD+) activity, enabled by Aldh2 [direct assay: PMID 3996732]
   water + NAD(1-) + acetaldehyde => hydron + acetate + NADH(2-)
   occurs in: mitochondrial matrix [PMID 3996732]
   part of: ethanol catabolic process [PMID 19356968]
   small-molecule inhibitor (-): disulfiram [PMID 3996732]

4. NAD-dependent protein lysine delactylase activity, enabled by Sirt3 [direct assay: PMID 16790548]
   input: Acss1 [PMID 16790548]
   occurs in: mitochondrial matrix
   part of: biological regulation [PMID 16790548]
   directly positively regulates (+) step 5 (Acss1 acetyl-CoA synthetase activity) [direct assay: PMID 16790548]

5. acetyl-CoA synthetase activity, enabled by Acss1 [direct assay: PMID 11150295, PMID 16790548]
   acetate + acetate + ATP(4-) + coenzyme A(4-) => diphosphate(3-) + adenosine 5'-monophosphate(2-) + acetyl-CoA(4-)
   occurs in: mitochondrial matrix [PMID 11150295]
   part of: ethanol catabolic process [PMID 11150295]

6. biological regulation
   positively regulates (+) ethanol catabolic process [direct assay: PMID 16790548]

Gene products: Acss1, Adh1, Aldh1b1, Aldh2, Sirt3